Regulon: Phr regulon
Species: Pyrococcus horikoshii OT3
Database: RegPrecise 3
Biological process: Heat shock response
Regulator family: ArsR
Regulator locus tag: PH1744
Regulog: Phr - Thermococcales
Regulator type: Transcription factor
Regulation mode: repressor
Size: 11 genes in 9 operons
Method: comparative genomics reconstruction; positions are relative to the first gene's start codon

Regulated operons:
- PF1931-PF1932. Site: TATAGTATCATGAAGTTAATAAA at -37 (score 5.1). Genes: PF1931 (PH0284): RecA-superfamily ATPase; PF1932 (PH0283): Conserved hypothetical protein.
- PF0239. Site: TTTAGTTACCTTAGGTAAATGAT at -18 (score 5.3). Genes: PF0239 (PHS059): Conserved hypothetical protein.
- PF1042. Site: TTTAAATACATTTAGTTATTAAA at -39 (score 6.1). Genes: PF1042 (PH1122): Conserved hypothetical protein (Have distant homology to the Chromosome partition protein Smc).
- impD. Sites: TTTATTAACCTTTCTTTACTAAA at -90 (score 5.5); TTTAAATTCCAAGGGAGAGTAAA at -47 (score 5). Genes: impD (PH0600): Inosine monophosphate dehydrogenase.
- tip49. Site: TTTAATTACTAAATGGAAATAAA at -38 (score 5.9). Genes: tip49 (PH1804): TBP-interacting protein TIP49.
- hsp20. Site: TTTAGTAACTAATGGTAACCAAA at -24 (score 6.2). Genes: hsp20 (PH1842): Small heat shock protein 20.
- vat. Site: TTTAGTAACCATTAGTAAAAAAA at -30 (score 6.2). Genes: vat (PH1840): ATPase, AAA+ family.
- PF1488-PF1489. Site: TTTAATAACAATAGGTGATTAAA at -14 (score 6.3). Genes: PF1488 (PH1314): Conserved hypothetical protein; PF1489 (PH1315): Conserved hypothetical protein.
- PF1291. Site: TTTAGTTAATTTTGGTAAGAAAA at -38 (score 5.6). Genes: PF1291 (PH1004): Putative metallophosphoesterase.
